MONOMER-12964 (cpd27467) in ModelSEED biochemistry

Synonyms: Nsp8; an [Equine arteritis virus non-structural protein 8]

MetaCyc MONOMER-12964

Formed in:
- MONOMER-12959 <=> MONOMER-12961 + MONOMER-12962 + MONOMER-12963 + MONOMER-12964 + MONOMER-12965 + MONOMER-12966 + MONOMER-12967 + MONOMER-12968 (rxn18085, EC 3.4.21.114)
- H2O + MONOMER-12959 <=> MONOMER-12961 + MONOMER-12962 + MONOMER-12963 + MONOMER-12964 + MONOMER-12965 + MONOMER-12966 + MONOMER-12967 + MONOMER-12968 (rxn42759, EC 3.4.21.114)